Free fatty acid receptors

Organism: Homo sapiens
Source: Reactome R-HSA-444209

Fatty acids are the ligands for a small family of G-protein-coupled receptors, the Free Fatty Acid receptors, and an unrelated receptor GPR120.
Free fatty acid receptor 1 (FFAR1/GPR40) is activated by both saturated and unsaturated medium to long-chain fatty acids while FFAR2 (GPR43) and FFAR3 (GPR41) are activated by short-chain fatty acids (carboxylates) with six or fewer carbon molecules. A fourth highly homologous receptor GPR42 is believed to be a pseudogene with intact open reading frame, but could be a functional gene in a significant fraction of the human population.
GPR120 is activated by long chain (C16-22) fatty acids.
Evidence (PubMed): 15684720, 17052194, 19630535

Part of: Class A/1 (Rhodopsin-like receptors)

Steps (the source gives no order):

Reaction 1: Receptor FFAR2 binds carboxylates
FFAR2 ligands [extracellular region] + FFAR2 [plasma membrane] => FFAR2:FFAR2 ligands [plasma membrane]
Free fatty acid receptor 2 (FFAR2/GPR43) is activated by carboxylate ligands, with relative potencies as follows: acetate = propionate = butyrate > pentanoate > hexanoate = formate.
Where:
  FFAR2 ligands = any of CH3COO-, C2H5COO-, BUT, Valerate, HXA, HCOOH
  CH3COO- = acetic acid
  C2H5COO- = propionic acid
  BUT = butyrate
  HXA = hexanoate
  HCOOH = formate
  FFAR2:FFAR2 ligands = complex of FFAR2 ligands, FFAR2
Evidence (PubMed): 12496283
Leads on, in another pathway, to: Liganded Gq-activating GPCRs bind inactive heterotrimeric Gq (in G alpha (q) signalling events)

Reaction 2: Receptor FFAR3 binds carboxylates
FFAR3 ligands [extracellular region] + FFAR3 [plasma membrane] => FFAR3:FFAR3 ligands [plasma membrane]
Free fatty acid receptor 3 (FFAR3/GPR41) is activated by carboxylate anion ligands with a rank order of potency: propionate = pentanoate = butyrate > acetate > formate.
Where:
  FFAR3 ligands = any of BUT, C2H5COO-, Valerate, CH3COO-, HCOOH
  FFAR3:FFAR3 ligands = complex of FFAR3 ligands, FFAR3
Evidence (PubMed): 12496283
Leads on, in another pathway, to: Liganded Gq-activating GPCRs bind inactive heterotrimeric Gq (in G alpha (q) signalling events)

Reaction 3: GPR31 is a receptor for 12(S)-HETE
12(S)-HETE [extracellular region] + GPR31 [plasma membrane] => GPR31:12(S)-HETE [plasma membrane]
GPR31 binds with high affinity the 12-lipoxygenase-derived product 12-(S)-hydroxy-5,8,10,14-eicosatetraenoic acid (12(S)-HETE). 12-(S)-HETE/GPR31-mediated ERK1/2 activation was inhibited by pertussis toxin, suggesting that the involvement of the G-alpha-i/o heterotrimeric G proteins.
Where:
  GPR31:12(S)-HETE = complex of 12(S)-HETE, GPR31
Evidence (PubMed): 21712392
Leads on, in another pathway, to: Liganded Gi-activating GPCRs bind inactive heterotrimeric G-protein Gi (in G alpha (i) signalling events)

Reaction 4: Receptor FFAR1 binds free fatty acids
FFAR1 [plasma membrane] + FFAR1 ligands [extracellular region] => FFAR1:fatty acid [plasma membrane]
Free fatty acid receptor 1 (FFAR1/GPR40) is activated by many medium-length fatty acids. In recombinant assays the most potent saturated fatty acids had carbon chain lengths of 15-16; the most potent unsaturated fatty acid tested was 5,8,11-Eicosatriynoic Acid (C20).
Where:
  FFAR1 ligands = any of PALM, pentadecanoate, OLEA, DDCX
  PALM = hexadecanoate
  OLEA = oleate
  DDCX = dodecanoate
  FFAR1:fatty acid = complex of FFAR1, FFAR1 ligands
Evidence (PubMed): 12496284
Leads on, in another pathway, to: Liganded Gq-activating GPCRs bind inactive heterotrimeric Gq (in G alpha (q) signalling events)

Reaction 5: GPR120 is a receptor for unsaturated long-chain free fatty acids
FFAR4 ligands [extracellular region] + FFAR4 [plasma membrane] => GPR120: Fatty Acid [plasma membrane]
GPR120 is a receptor for many unsaturated long-chain free fatty acids (FFAs) with carbon chains 16-22 in length, the most potent tested being alpha-linolenic acid. Stimulation of GPR120 signals via G-alpha- q (Hirasawa et al. 2005, Oh et al. 2010)
Where:
  FFAR4 ligands = any of 11,14,17-eicosatrienoic acid, 8,11,14-Eicosatrienoic acid, ELDA, EPA, MYSA, Stearate, ALA, GLA, Pmoa, DTTA, DPA, DHA, PALM, OLEA
  11,14,17-eicosatrienoic acid = all-cis-icosa-11,14,17-trienoic acid
  8,11,14-Eicosatrienoic acid = all-cis-icosa-8,11,14-trienoic acid
  ELDA = elaidic acid
  EPA = all-cis-5,8,11,14,17-icosapentaenoate
  MYSA = tetradecanoic acid
  Stearate = magnesium distearate
  ALA = alpha-linolenic acid
  GLA = gamma-linolenic acid
  Pmoa = palmitoleic acid
  DTTA = all-cis-docosa-7,10,13,16-tetraenoic acid
  DPA = (7Z,10Z,13Z,16Z,19Z)-docosapentaenoate
  DHA = (4Z,7Z,10Z,13Z,16Z,19Z)-docosahexaenoate
  GPR120: Fatty Acid = complex of FFAR4 ligands, FFAR4
Evidence (PubMed): 15619630, 20813258
Leads on, in another pathway, to: Liganded Gq-activating GPCRs bind inactive heterotrimeric Gq (in G alpha (q) signalling events)

Genes (5): FFAR1, FFAR2, FFAR3, FFAR4, GPR31